MNXR131573: beta-lactamase

Reaction: Unknown (MNXM1104963) = 2-Ethylthio-(6S,8R)hydroxyethylpeneme (MNXM165912) + H2O (WATER)
Not balanced or not checked.
Compounds:
- Unknown (MNXM1104963; sabiorkM:7)
- 2-Ethylthio-(6S,8R)hydroxyethylpeneme (MNXM165912; sabiorkM:28114)
- H2O (WATER; mnx:WATER), H2O, charge 0, SMILES [H]O[H]
EC numbers: 3.5.2.6 (beta-lactamase)

The same reaction in each source database:
- SABIO-RK 12895: H2O + 2-Ethylthio-(6S,8R)hydroxyethylpeneme = Unknown
